Relations of Homo sapiens GABRG1 in Comparative Toxicogenomics Database, through Pathway Commons
Gene-to-gene relations here were derived automatically, often by joining two papers through a shared chemical. They need not mean that one gene acts on the other.

GABRG1 has its state changed by ABAT [PMID 29038840]; ESR1 [PMID 19211896, 29038840]; GAD1 [PMID 9634146, 11875278, 12376704, 15368530, 15571623, 29038840]; SLC6A1 [PMID 15981712, 21748804, 28621878, 29038840]; SLC6A11 [PMID 21748804, 29038840]; SLC6A13 [PMID 21748804, 29038840].
GABRG1 is affected by 8-Br-cAMP [PMID 22079614]; CGP 52608 [PMID 28238834]; aflatoxin B1 [PMID 27153756]; benzo[a]pyrene [PMID 27901495]; gamma-aminobutyric acid [PMID 29038840]; valproic acid [PMID 29154799].
GABRG1 is in a complex with GABRA6; GABRB3; RORA.